Organisms with evidence: Homo sapiens, Rattus norvegicus
Source: MetaCyc

Reactions in order:
1. S-adenosyl-L-methionine + (R)-noradrenaline => H+ + S-adenosyl-L-homocysteine + (R)-adrenaline (EC 2.1.1.28)
   enzyme: noradrenaline N-methyltransferase [Homo sapiens], encoded by PNMT (P11086); inhibited by Cu2+, Mg2+, Fe2+
2. (R)-adrenaline + H2O + oxygen => 3,4-dihydroxyphenylglycolaldehyde + methylamine + hydrogen peroxide (EC 1.4.3.4)
   enzyme: adrenaline oxidase [Rattus norvegicus], encoded by Maoa (P21396)
3. (R)-noradrenaline + H2O + oxygen => 3,4-dihydroxyphenylglycolaldehyde + ammonium + hydrogen peroxide (EC 1.4.3.4)
   enzyme: noradrenaline oxidase [Rattus norvegicus], encoded by Maoa (P21396)
4. 3,4-dihydroxyphenylglycolaldehyde + NADH + H+ => 3,4-dihydroxyphenylglycol + NAD+ (EC 1.1.1.1)
   enzyme: 3,4-dihydroxyphenylglycolaldehyde reductase [Homo sapiens], encoded by ADH4 (P08319)
   follows step 2
5. S-adenosyl-L-methionine + 3,4-dihydroxyphenylglycol => 3-methoxy-4-hydroxyphenylglycol + S-adenosyl-L-homocysteine + H+ (EC 2.1.1.6)
   enzyme: 3,4-dihydroxyphenylglycol O-methyltransferase, gene not recorded
6. 3-methoxy-4-hydroxyphenylglycol + NAD+ <=> 3-methoxy-4-hydroxyphenylglycolaldehyde + NADH + H+ (EC 1.1.1.1)
   enzyme: 3-methoxy-4-hydroxyphenylglycol dehydrogenase [Homo sapiens], encoded by ADH1B (P00325)
7. S-adenosyl-L-methionine + (R)-adrenaline => metanephrine + S-adenosyl-L-homocysteine + H+ (EC 2.1.1.6)
   enzyme: adrenaline O-methyltransferase [Rattus norvegicus], encoded by Comt (P22734); located in cytoplasm
   enzyme: adrenaline O-methyltransferase [Homo sapiens], encoded by COMT (P21964); located in membrane
   follows step 1
8. metanephrine + H2O + oxygen => 3-methoxy-4-hydroxyphenylglycolaldehyde + methylamine + hydrogen peroxide (EC 1.4.3.4)
   enzyme: metanephrine oxidase [Rattus norvegicus], encoded by Maoa (P21396)
9. S-adenosyl-L-methionine + (R)-noradrenaline => normetanephrine + S-adenosyl-L-homocysteine + H+ (EC 2.1.1.6)
   enzyme: noradrenaline O-methyltransferase [Homo sapiens], encoded by COMT (P21964); located in membrane
10. normetanephrine + H2O + oxygen => 3-methoxy-4-hydroxyphenylglycolaldehyde + ammonium + hydrogen peroxide (EC 1.4.3.4)
   enzyme: normetanephrine oxidase [Rattus norvegicus], encoded by Maoa (P21396)
11. 3-methoxy-4-hydroxyphenylglycolaldehyde + NAD+ + H2O => vanillyl mandelate + NADH + 2 H+ (EC 1.2.1.3)
   enzyme: 3-methoxy-4-hydroxyphenylglycolaldehyde dehydrogenase [Homo sapiens], encoded by ALDH3A2 (P51648); located in peroxisomal membrane, endoplasmic reticulum
   follows step 6, 8
12. 3,4-dihydroxyphenylglycolaldehyde + NAD+ + H2O => 3,4-dihydroxymandelate + NADH + 2 H+ (EC 1.2.1.3)
   enzyme: 3,4-dihydroxyphenylglycolaldehyde dehydrogenase [Homo sapiens], encoded by ALDH3A2 (P51648); located in peroxisomal membrane, endoplasmic reticulum
   enzyme: 3,4-dihydroxyphenylglycolaldehyde dehydrogenase [Homo sapiens], encoded by ALDH2 (P05091)
   follows step 3, 2
13. S-adenosyl-L-methionine + 3,4-dihydroxymandelate => vanillyl mandelate + S-adenosyl-L-homocysteine + H+ (EC 2.1.1.6)
   enzyme: 3,4-dihydroxymandelate O-methyltransferase, gene not recorded

Genes (8): PNMT, Maoa, ADH4, ADH1B, Comt, COMT, ALDH3A2, ALDH2

Pathway name: noradrenaline and adrenaline degradation

Identifier: PWY-6342
Synonyms: norepinephrine and epinephrine degradation
Pathway class: Hormone, Neurotransmitter, and Signaling Molecule Degradation
Expected taxonomic range: Vertebrata
Key reactions: noradrenaline O-methyltransferase; adrenaline O-methyltransferase; adrenaline oxidase; noradrenaline oxidase
References: PMID 15317907, 9360553, 12649306, 16871444, 13753073, 3466164, 3996536

Summary:
General Background

The catecholamines dopamine, (R)-noradrenaline (norepinephrine), and (R)-adrenaline (epinephrine) function as neurotransmitters and hormones. They have important physiological regulatory roles and are involved in the development of many diseases. Their biosynthesis from L-tyrosine is shown in pathway catecholamine biosynthesis. Overall, approximately half of the dopamine produced in the body is not converted to (R)-noradrenaline and is degraded to inactive metabolites (in [PMID 9360553]) (see pathway dopamine degradation). Although the degradation of endogenous catecholamines has been well studied, many inaccuracies based on early studies still remain in the literature. For example, (R)-noradrenaline degradation has been depicted as a series of reactions, including oxidative deamination, that form 3,4-dihydroxymandelate, followed by O-methylation to form vanillyl mandelate. However, updated pathways are shown in [PMID 15317907] and here.

Catecholamines are biosynthesized in both neuronal and non-neuronal cells, including the central nervous system, sympathetic nerves, adrenal medulla, gastrointestinal tract, and kidneys. They have previously been considered to be metabolized after their release from cells. They are now believed to be largely metabolized in the cells in which they are biosynthesized. In addition, intracellular catecholamines stored in vesicles were believed to be released extracellularly only upon stimulation. It is now thought that vesicular catecholamines are in a dynamic equilibrium with the cytoplasm. Outward leakage from vesicles is countered by active transport back into vesicles by monoamine transporters. The small amount of catecholamines remaining in the cytoplasm are a major source of metabolites. Reviewed in [PMID 15317907].

The metabolism of the transient (and toxic) aldehyde intermediates of catecholamine metabolism 3,4-dihydroxyphenylglycolaldehyde (this pathway) and 3,4-dihydroxyphenylacetaldehyde (see pathway dopamine degradation) is dependent upon the presence (in (R)-noradrenaline and (R)-adrenaline) or absence (in dopamine) of the β-hydroxyl group. Its absence in dopamine and 3,4-dihydroxyphenylacetaldehyde favors oxidation by aldehyde dehydrogenase. Its presence in (R)-noradrenaline, (R)-adrenaline and 3,4-dihydroxyphenylglycolaldehyde favors reduction by aldehyde reductase, or aldose reductase. Thus, dopamine is preferentially converted to an acid metabolite, and (R)-noradrenaline and (R)-adrenaline are preferentially converted to an alcohol metabolite. Reviewed in [PMID 15317907].

About This Pathway

The major route of vanillyl mandelate production from (R)-noradrenaline and (R)-adrenaline is currently believed to involve initial oxidative deamination to the unstable aldehyde intermediate 3,4-dihydroxyphenylglycolaldehyde and reduction to 3,4-dihydroxyphenylglycol by aldehyde reductase (alcohol dehydrogenase) [PMID 3466164] (or aldose reductase as stated in [PMID 15317907]). These reactions occur mainly in neuronal tissue, whereas the O-methylation of (R)-noradrenaline and 3,4-dihydroxyphenylglycol occurs in extraneuronal tissues. 3,4-dihydroxyphenylglycol is O-methylated to 3-methoxy-4-hydroxyphenylglycol and this alcohol is dehydrogenated to the unstable aldehyde intermediate 3-methoxy-4-hydroxyphenylglycolaldehyde which is then dehydrogenated to vanillyl mandelate, the major end product of (R)-noradrenaline and (R)-adrenaline degradation. Alcohol dehydrogenase and aldehyde dehydrogenase play the major role in vanillyl mandelate production in liver. vanillyl mandelate is excreted in urine. Reviewed in [PMID 15317907, 12649306].

An alternative route following the oxidative deamination of (R)-noradrenaline and (R)-adrenaline to 3,4-dihydroxyphenylacetaldehyde is its dehydrogenation to 3,4-dihydroxymandelate, which was believed for many years to be the main route. It is now considered by [PMID 15317907] to be quantitatively insignificant under normal conditions and 3,4-dihydroxyphenylglycol is the main product (see above). Consequently, the O-methylation of 3,4-dihydroxymandelate to vanillyl mandelate is no longer considered to be the main source of vanillyl mandelate. Reviewed in [PMID 15317907].

Two minor routes that contribute to vanillyl mandelate production are via the O-methylation of (R)-noradrenaline and (R)-adrenaline to normetanephrine and metanephrine, respectively. These compounds are oxidatively deaminated to the unstable aldehyde intermediate 3-methoxy-4-hydroxyphenylglycolaldehyde [PMID 3996536]. This compound may also be reduced to 3-methoxy-4-hydroxyphenylglycol in a minor reverse reaction. Reviewed in [PMID 15317907].

In addition to the above pathways, the sulfates of normetanephrine, metanephrine and 3-methoxy-4-hydroxyphenylglycol can be formed by sulfotransferase 1A3/1A4 (EC 2.8.2.1) in cells that contain this activity. Glucuronides of these compounds may also be formed and are either excreted in bile, or they may enter the circulation and be excreted in urine (reviewed in [PMID 12649306]) (not shown).
